C26-CoA (cpd13404) in ModelSEED biochemistry

formula C22H31N7O17P3RS, charge -4, mass 0.0; SMILES *C(=O)SCCNC(=O)CCNC(=O)[C@H](O)C(C)(C)COP(=O)([O-])OP(=O)([O-])OC[C@H]1O[C@@H](n2cnc3c(N)ncnc32)[C@H](O)[C@@H]1OP(=O)([O-])[O-]

Synonyms: a fatty acyl-CoA; a long-chain fatty acyl-CoA; a medium-chain fatty acyl-CoA; a short-chain fatty acyl-CoA; a very long-chain fatty acyl-CoA; a very-long-chain acyl-CoA; an ultra-long-chain fatty acyl-CoA; fatty acyl-coenzyme A(4-)

KEGG C12146; ChEBI 137040, 138261, 143018

Formed in:
- ATP + CoA + C26-acid <=> PPi + AMP + C26-CoA (rxn12946)
- NADPH + H+ + trans-2-C26-CoA <=> NADP + C26-CoA (rxn13105)
- ATP + CoA + Carboxylic acid <=> PPi + AMP + H+ + C26-CoA (rxn48986)
- NADP + CoA + RCHO <=> NADPH + H+ + C26-CoA (rxn48988)
- 2 NADPH + Acetyl-CoA + 2 H+ + Malonyl-CoA <=> H2O + 2 NADP + CoA + CO2 + C26-CoA (rxn49514)
- C26-CoA [outside] <=> C26-CoA [inside] (rxn51046)
- ATP [inside] + CoA [inside] + Carboxylic acid [outside] + H+ [outside] <=> PPi [inside] + AMP [inside] + 2 H+ [inside] + C26-CoA [inside] (rxn53176)
Consumed in:
- Phytosphingosine + C26-CoA <=> CoA + H+ + Ceramide II (rxn07110, EC 2.3.1.24)
- C26-CoA <=> Long-chain acyl-CoA (rxn13023)
- H2O + C26-CoA <=> CoA + Carboxylic acid (rxn49093)
- Sphingoid + C26-CoA <=> CoA + H+ + an N-acylsphing-4-enine (rxn49571)
- H+ + Malonyl-CoA + C26-CoA <=> CoA + CO2 + 3-Oxoacyl-CoA (rxn50092)
- C26-CoA + 15-methylhexadecasphinganine <=> CoA + H+ + N-acyl-15-methylhexadecasphinganine (rxn50288)
- C26-CoA + 15-methylhexadecasphing-4-enine <=> CoA + H+ + N-acyl-15-methylhexadecasphing-4-enine (rxn50306)
- Sphinganine + C26-CoA <=> CoA + H+ + an N-acylsphinganine (rxn50307)
- 2 NADPH + 2 H+ + C26-CoA <=> 2 NADP + CoA + 1-Alcohol (rxn50492)
- Sphinganine + C26-CoA <=> CoA + H+ + Dihydroceramide (rxn50538)
- C26-CoA + heptadecasphing-4-enine <=> CoA + H+ + N-tetracosenoyl-heptadecasphing-4-enine (rxn50542)
- Sphingoid + C26-CoA <=> CoA + H+ + Ceramide (rxn50612)
- Alcohol + C26-CoA <=> CoA + Ester (rxn50814)
- C26-CoA + (4R)-hydroxyeicosasphinganine <=> CoA + H+ + N-acyl-4-hydroxyeicosasphinganine (rxn51103)
- C26-CoA + heptadecasphing-4-enine <=> CoA + H+ + N-acyl-heptadecasphing-4-enine (rxn51913)
- Hexadecasphinganine + C26-CoA <=> CoA + H+ + N-acylhexadecasphinganine (rxn51963)
- Taurine + C26-CoA <=> CoA + H+ + an N-fatty acyl-taurine (rxn52886)
- 6 NADPH + 9 H+ + 3 D-methylmalonyl-CoA + C26-CoA + holo-[mycolipanoate synthase] <=> 3 H2O + 6 NADP + 4 CoA + 3 CO2 + long-chain mycolipanoyl-[mycolipanoate synthase] (rxn52942)
- C26-CoA + Sphingoids <=> CoA + H+ + an N-acyl-sphingoid base (rxn53496)
- 22 NADPH + 32 H+ + 5 Malonyl-CoA + 5 D-methylmalonyl-CoA + C26-CoA <=> 11 H2O + 22 NADP + 10 CoA + 10 CO2 + a mycoketide-CoA (rxn54394)
- TRHL + C26-CoA <=> CoA + 2-O-(long-chain fatty acyl)-alpha,alpha-trehalose (rxn54398)
- C26-CoA + Sterols <=> CoA + Steryl-Esters (rxn54737)
- C26-CoA + Sphingoids <=> CoA + H+ + an N-(very-long-chain fatty acyl)-sphingoid base (rxn55064)
- C26-CoA + Sphingoids <=> CoA + H+ + an N-(ultra-long-chain-acyl)-sphingoid base (rxn55067)
- C26-CoA + sphinga-4E,14Z-dienine <=> CoA + H+ + an N-acyl-sphinga-4E,14Z-dienine (rxn55568)
- Glycine + C26-CoA <=> CoA + H+ + N-Acylglycine (rxn55639)
- C26-CoA + a 1,2-diacylglycerol <=> CoA + a triacylglycerol (rxn56466)
- Phytol + C26-CoA <=> CoA + a fatty acid phytyl ester (rxn56468)
- C26-CoA + a 1,3-diacylglycerol <=> CoA + a triacylglycerol (rxn56474)
- C26-CoA + L-seryl-[protein] <=> CoA + O-fatty acyl-L-seryl-[protein] (rxn56499)
- 3-Dehydrosphinganine + C26-CoA <=> CoA + H+ + N-acyl-3-oxosphinganine (rxn56903)
- L-1-Lysophosphatidylethanolamine + C26-CoA <=> CoA + a 1,2-diacyl-sn-glycero-3-phosphoethanolamine (rxn56956)